Chaperone-mediated modulation of nucleosome-histone interactions

Organism: Plasmodium falciparum 3D7
Source: Malaria Parasite Metabolic Pathways (MPMP)

Category: Genetic Information Processing > Histones and their modifications

Roles in the map and the genes that fill them:
- ASF1: PF3D7_1224500 (histone chaperone ASF1)
- Chz1: PF3D7_0202400 (translation-enhancing factor)
- FACT: PF3D7_1441400 (FACT complex subunit SSRP1, putative)
- H2A: PF3D7_0617800 (histone H2A)
- H2A.Z: PF3D7_0320900
- H2B: PF3D7_1105100 (histone H2B)
- H3: PF3D7_0610400 (histone H3)
- H4: PF3D7_1105000 (histone H4)
- HAT1 (EC 2.3.1.48): PF3D7_0416400 (histone acetyltransferase, putative)
- NAP1: PF3D7_1203700 (nucleosome assembly protein)
- NASP: PF3D7_1149000 (antigen 332, DBL-like protein)
- Nucleoplasmin: PF3D7_0813300 (npl domain-containing protein, putative)
- p60: PF3D7_1310400 (conserved Plasmodium protein, unknown function)
- RbAp48: PF3D7_1433300 (histone-binding protein rbbp7, putative,)
- Sliding clamp: PF3D7_1361900 (proliferating cell nuclear antigen 1)
- vps75: PF3D7_0919000 (nucleosome assembly protein)
